MNXR196704: 3,6-diketocamphane 1,2-monooxygenase

Reaction: FMNH2 + (1S,4S)-bornane-2,5-dione + 2 H(+) + O2 = FMN + (1R,4R)-5-oxo-1,2-campholide + H2O
Mass and charge balanced.
Compounds:
- FMNH2 (MNXM1107623; chebi:57618), C17H21N4O9P, charge -2, SMILES CC1=C(C)C=C2C(=C1)NC1=C(NC(=O)NC1=O)N2C[C@H](O)[C@H](O)[C@H](O)COP(=O)([O-])[O-]
- (1S,4S)-bornane-2,5-dione (MNXM1363757; chebi:36776), C10H14O2, charge 0, SMILES CC1(C)[C@@H]2CC(=O)[C@@]1(C)CC2=O
- H(+) (MNXM1; mnx:PROTON), H, charge 1, SMILES [H+]
- O2 (MNXM735438; chebi:15379), O2, charge 0, SMILES O=O
- FMN (MNXM1364147; chebi:17621), C17H21N4O9P, charge 0, SMILES CC1=C(C)C=C2C(=C1)N=C1C(=O)NC(=O)N=C1N2C[C@H](O)[C@H](O)[C@H](O)COP(=O)(O)O
- (1R,4R)-5-oxo-1,2-campholide (MNXM1371518; chebi:18130), C10H14O3, charge 0, SMILES CC1(C)[C@H]2CC(=O)O[C@]1(C)CC2=O
- H2O (WATER; mnx:WATER), H2O, charge 0, SMILES [H]O[H]
EC numbers: 1.14.14.155 (3,6-diketocamphane 1,2-monooxygenase)

The same reaction in each source database:
- ModelSEED rxn40971: O2 + FMNH2 + 3,6-diketocamphane = H2O + FMN + 5-Oxo-1,2-campholide
